GJC1: pathway-derived functional interactions
Reactome functional interaction network. Organism: Homo sapiens.

- GJC1 is functionally linked, without direction, to [same complex] GJD2.